tricorn protease (EC 3.4.21.-): catalytic mechanism

The tricorn protease is the core of a proteolytic system identified in the model organism Thermoplasma acidophilum. This complex functions to degrade the 7-9 residue peptides that are produced by the proteasome-mediated degradation of cellular proteins. The basic functional unit of the tricorn protease is a homohexamer of the 121 kDa subunit; however electron microscopy studies indicate that 20 copies of this 720 kDa hexamer can assemble further in vivo to form a giant 14.6 MDa icosahedral capsid.
Reference protein: Tricorn protease, tri (P96086) of Thermoplasma acidophilum (strain ATCC 25905 / DSM 1728 / JCM 9062 / NBRC 15155 / AMRC-C165)
Reaction: water (CHEBI:15377) + dipeptide (CHEBI:46761) => 2 L-alpha-amino acid (CHEBI:15705)

Mechanism proposal 1 (rating 3 of 3): The tricorn protease is thought to use a mechanism similar to that of the trypsin-like serine proteases. His 746 deprotonates Ser 965 which attacks the peptide bond to form a tetrahedral intermediate. Accumulation of negative charge on the carbonyl oxygen during formation of the tetrahedral intermediate is stabilised by an oxyanion hole composed of the backbone NH groups of Gly 918 and Asp 966. Collapse of the tetrahedral intermediate with protonation of the departing leaving group by His 746 generates and acyl-enzyme intermediate; this is subsequently hydrolysed by a water molecule that is deprotonated by His 746.
Step 1. 
References: (PMID:11719810)

Catalytic residues:
- Gly918 (Gly918 in PDB 1k32 chain A, CATH 3.90.226.10), main-N: electrostatic stabiliser
- Asp966 (Asp966 in PDB 1k32 chain A, CATH 3.90.226.10), main-N: electrostatic stabiliser
- Ser965 (Ser965 in PDB 1k32 chain A, CATH 3.90.226.10): covalently attached
- His746 (His746 in PDB 1k32 chain A, CATH 3.30.750.44): proton shuttle (general acid/base)
